FOS: innate immunity interactions
Curated in InnateDB. Organism: Homo sapiens.

- AQP1 interacts with FOS (physical association). two hybrid, PMID 25416956
- CCL14 interacts with FOS (physical association). electrophoretic mobility supershift assay, monocyte, histiocytic lymphoma cell, PMID 16364464; chromatin immunoprecipitation assay, monocyte, histiocytic lymphoma cell, PMID 16364464
- Complex of 3 interactors (physical association). bimolecular fluorescence complementation, fibroblast, kidney, PMID 18535250
- Complex of 3 interactors (physical association; FOS dna). electrophoretic mobility supershift assay, myoblast, acute myeloid leukemia cell line, PMID 9389691
- E2F1 interacts with FOS (physical association). chromatin immunoprecipitation assay, epithelial cell, embryonic kidney cell line, PMID 25574600
- EP300 interacts with FOS (physical association; FOS dna). chromatin immunoprecipitation assays, T cell, T-lymphocyte cell line, PMID 15286281
- FOS interacts with ATF1 (physical association; FOS dna). chromatin immunoprecipitation assays, peripheral blood mononuclear cell, PMID 18641343
- FOS interacts with ATF2 (physical association; FOS dna). unspecified method, PMID 8835393; chromatin immunoprecipitation assays, peripheral blood mononuclear cell, PMID 18641343
- FOS interacts with CAMP (transcriptional regulation; CAMP dna). electrophoretic mobility supershift assay, epithelial cell, colonic adenocarcinoma cell line, PMID 19531482; affinity chromatography technology, epithelial cell, colonic adenocarcinoma cell line, PMID 19531482; chromatin immunoprecipitation assays, epithelial cell, colonic adenocarcinoma cell line, PMID 19531482
- FOS interacts with CREB1 (physical association; FOS dna). unspecified method, PMID 8835393; chromatin immunoprecipitation assays, peripheral blood mononuclear cell, PMID 18641343
- FOS interacts with CREM (physical association; FOS dna). unspecified method, PMID 8835393; chromatin immunoprecipitation assays, peripheral blood mononuclear cell, PMID 18641343
- FOS interacts with CSF2 (physical association; CSF2 dna). electrophoretic mobility supershift assay, epithelial cell, glioblastoma cell line, PMID 9862439
- FOS interacts with CSF2 (transcriptional regulation; CSF2 dna). electrophoretic mobility supershift assay, T cell, T-lymphocyte cell line, PMID 9190901
- FOS interacts with EGFR (physical association; FOS dna). chromatin immunoprecipitation assay, epithelial cell, breast adenocarcinoma cell line, PMID 15950906
- FOS interacts with ELF1 (physical association). anti bait coimmunoprecipitation, T cell, peripheral blood mononuclear cell, PMID 7648395
- FOS interacts with IL2 (physical association; IL2 dna). electrophoretic mobility supershift assay, mononuclear cell, peripheral blood, PMID 9590239; unspecified method, PMID 8660843; chromatin immunoprecipitation assay, T cell, T-lymphocyte cell line, PMID 20557936
- FOS interacts with IL8 (physical association). chromatin immunoprecipitation array, epithelial cell, colonic adenocarcinoma cell line, PMID 19173296; unspecified method, PMID 15615716
- FOS interacts with JUN (physical association; FOS dna). chromatin immunoprecipitation assays, peripheral blood mononuclear cell, PMID 18641343
- FOS interacts with JUN (physical association; FOS dna). unspecified method, PMID 18823978; unspecified method, PMID 18848838; coimmunoprecipitation, T cell, T-lymphocyte cell line, PMID 18619508; affinity chromatography technology, PMID 11431474; affinity chromatography technology, PMID 20410304; two hybrid, PMID 8617242; affinity chromatography technology, PMID 16055710; affinity chromatography technology, PMID 23602568
- FOS interacts with MMP1 (physical association; FOS dna, MMP1 dna). unspecified method, PMID 9888461; unspecified method, PMID 16707434; chromatin immunoprecipitation assays, epithelial cell, osteosarcoma cell line, PMID 11689447
- FOS interacts with MMP13 (physical association; FOS dna, MMP13 dna). unspecified method, PMID 15084595; chromatin immunoprecipitation assays, epithelial cell, osteosarcoma cell line, PMID 11689447
- FOS interacts with MMP9 (physical association; MMP9 dna). chromatin immunoprecipitation assays, epithelial cell, cervical cancer cell line, PMID 18028425
- FOS interacts with NOS2 (physical association; FOS dna, NOS2 dna). electrophoretic mobility supershift assay, epithelial cell, bronchial epithelium, PMID 15107292
- FOS interacts with PTGS2 (physical association; PTGS2 dna, FOS dna). unspecified method, PMID 11901151; affinity chromatography technology, epithelial cell, embryonic kidney cell line, PMID 20042607
- FOS interacts with Rela (physical association). pull down, macrophage, ascites, PMID 19285436
- FOS interacts with SIRT1 (physical association; FOS dna). affinity chromatography technology, PMID 20042607
- FOS interacts with STAT1 (physical association; FOS dna). electrophoretic mobility supershift assay, endothelial cell, umbilical vein endothelial cell line, PMID 11777927; electrophoretic mobility supershift assay, epithelial cell, kidney tumor cell, PMID 11059775; electrophoretic mobility supershift assay, epithelial cell, cervical cancer cell line, PMID 8939920; unspecified method, PMID 9507017
- FOS interacts with STAT3 (physical association; FOS dna). unspecified method, PMID 9507017; unspecified method, PMID 9694725; chromatin immunoprecipitation assay, epithelial cell, breast adenocarcinoma cell line, PMID 15950906; electrophoretic mobility supershift assay, glioblastoma cell line, PMID 15805299
- FOS interacts with TCL1A (physical association; FOS dna). anti tag coimmunoprecipitation, epithelial cell, embryonic kidney cell line, PMID 19064921; affinity chromatography technology, PMID 19064921; anti bait coimmunoprecipitation, PMID 19064921
- FOS interacts with Tnf (transcriptional regulation; Tnf dna). affinity chromatography technology, macrophage, ascites, PMID 19285436
- FOS interacts with VEGFA (physical association; VEGFA rna). chromatin immunoprecipitation assay, osteosarcoma cell line, PMID 25860662
- FOS physically interacts with CCND1 (physical interaction; CCND1 dna). chromatin immunoprecipitation assays, epithelial cell, colorectal cancer cell line, PMID 17146436
- FOS physically interacts with CTNNB1 (physical interaction). coimmunoprecipitation, epithelial cell, liver cancer cell, PMID 17146436; gst pull down, PMID 17146436
- FOS physically interacts with IL8 (physical interaction; IL8 dna). electrophoretic mobility supershift assay, epithelial cell, gastric cancer cell line, PMID 15057743
- FOS physically interacts with MMP1 (physical interaction; MMP1 dna). chromatin immunoprecipitation assays, epithelial cell, cervical cancer cell line, PMID 15489293
- FOS physically interacts with NOS2 (physical interaction; NOS2 dna). electrophoretic mobility supershift assay, epithelial cell, tracheal epithelium, PMID 12788789
- FOS physically interacts with STAT1 (physical interaction). coimmunoprecipitation, epithelial cell, tracheal epithelium, PMID 12788789
- FOS physically interacts with TRIP6 (physical interaction). anti tag coimmunoprecipitation, PMID 15489293
- HDAC1 interacts with FOS (physical association; FOS dna). chromatin immunoprecipitation assay, T cell, peripheral blood mononuclear cell, PMID 17056544
- HDAC2 interacts with FOS (physical association). chromatin immunoprecipitation assay, epithelial cell, embryonic kidney cell line, PMID 25574600
- IKBKG interacts with FOS (physical association). anti tag coimmunoprecipitation, epithelial cell, embryonic kidney cell line, PMID 18080803
- KAT2B interacts with FOS (physical association). chromatin immunoprecipitation assay, epithelial cell, embryonic kidney cell line, PMID 25574600